Proteins-with-N-Terminal-L-Glutamate (cpd36829) in ModelSEED biochemistry

formula C7H10N2O4R2, charge 0; SMILES *C(=O)[C@H](*)NC(=O)[C@@H]([NH3+])CCC(=O)[O-]

Synonyms: a [protein] with an N-terminal L-glutamate

MetaCyc Proteins-with-N-Terminal-L-Glutamate

Consumed in:
- Proteins-with-N-Terminal-L-Glutamate <=> H2O + Protein-N-terminal-5-oxo-prolines (rxn44194)
- H2O + Proteins-with-N-Terminal-L-Glutamate <=> L-Glutamate + N-Terminal amino acid (rxn46376)